Polypeptide chain elongation in Bos taurus (Bovine)

Class: Protein biosynthesis

Member: Elongation factor Ts, mitochondrial, gene TSFM, UniProt P43896
  Location: Mitochondrion matrix
  Function: Associates with the EF-Tu.GDP complex and induces the exchange of GDP to GTP (PubMed:2808417, PubMed:8652669). It remains bound to the aminoacyl-tRNA.EF-Tu.GTP complex up to the GTP hydrolysis stage on the ribosome (PubMed:2808417). Participates in mitochondrial translation (PubMed:2808417, PubMed:8652669).
  Evidence for the pathway: experimental (PMID:2808417, PMID:8652669)
Member: Elongation factor Tu, mitochondrial, gene TUFM, UniProt P49410, EC 3.6.5.3
  GTP + H2O => GDP + phosphate + H(+) [RHEA:19669] PMID:2808417, PMID:8652669
  Location: Mitochondrion matrix
  Function: GTP hydrolase that promotes the GTP-dependent binding of aminoacyl-tRNA to the A-site of ribosomes during protein biosynthesis (PubMed:2808417, PubMed:8652669). Participates in mitochondrial translation (PubMed:2808417, PubMed:8652669). Also plays a role in the regulation of autophagy and innate immunity. Recruits ATG5-ATG12 and NLRX1 at mitochondria and serves as a checkpoint of the RIGI-MAVS pathway. In turn, inhibits RLR-mediated type I interferon while promoting autophagy (By similarity).
  Evidence for the pathway: experimental (PMID:2808417, PMID:8652669)
